NagR regulon
Roseiflexus castenholzii DSM 13941, RegPrecise 3

Biological process: N-acetylglucosamine utilization
Effector: N-acetylglucosamine
Regulator family: ROK
Regulator locus tag: Rcas_0477
Regulog: NagR - Chloroflexia
Regulator type: Transcription factor
Size: 2 genes in 1 operons
Method: comparative genomics reconstruction; positions are relative to the first gene's start codon

Regulated operons:
- nagR-Rcas_0478. Site: TTGTCAGTTCAATGGACTAACAC at -132 (score 6.9). Genes: nagR (Rcas_0477): Predicted N-acetyl-glucosamine repressor, ROK family; Rcas_0478: Predicted N-acetylglucosamine ABC transporter, sugar-binding component.
